PROZ (protein Z, vitamin K-dependent plasma glycoprotein)
Signalling relations curated in SPIKE. Organism: Homo sapiens.

- Upstream: HNF4A regulates (effect not stated) PROZ by transcription regulation [Sugawara 2007, PMID 17958743]